# Neuronal migration protein doublecortin (gene DCX, UniProt O43602, HMDBP07647); also called Doublin, Lis-X, Lissencephalin-X

Organism: Homo sapiens
Location: Cytoplasm
General function: Involved in intracellular signaling pathway
Specific function: Seems to be required for initial steps of neuronal dispersion and cortex lamination during cerebral cortex development. May act by competing with the putative neuronal protein kinase DCAMKL1 in binding to a target protein. May in that way participate in a signaling pathway that is crucial for neuronal interaction before and during migration, possibly as part of a calcium ion-dependent signal transduction pathway. May be part with LIS-1 of an overlapping, but distinct, signaling pathways that promote neuronal migration
Domains: DCX (PF03607)

## Associated metabolites
Calcium

## Gene Ontology
Process: intracellular signaling pathway; signaling; signaling pathway

## References
PMID 15489334, PMID 17081983, PMID 15772651, PMID 10441340, PMID 9489699, PMID 9489700, PMID 12692530, PMID 9668176, PMID 9817918, PMID 9618162, PMID 9989615, PMID 10369164, PMID 10807542, PMID 11601509, PMID 11175293, PMID 11468322, PMID 12390976, PMID 12027577, PMID 12552055